L-methionine biosynthesis via de novo pathway in Proteus mirabilis (strain HI4320)

Class: Amino-acid biosynthesis

Sub-pathway: L-methionine from L-homocysteine (MetE route)
Step 1 of 1: 5-methyltetrahydropteroyltriglutamate--homocysteine methyltransferase, gene metE (PMI3529), UniProt B4EWC2, EC 2.1.1.14
  5-methyltetrahydropteroyltri-L-glutamate + L-homocysteine = tetrahydropteroyltri-L-glutamate + L-methionine [RHEA:21196]
  Cofactors: Zn(2+)
  Function: Catalyzes the transfer of a methyl group from 5-methyltetrahydrofolate to homocysteine resulting in methionine formation.
  Evidence for the pathway: by sequence model

Sub-pathway: O-succinyl-L-homoserine from L-homoserine
Step 1 of 1: Homoserine O-succinyltransferase, gene metAS (PMI2765), UniProt B4EYS9, EC 2.3.1.46
  L-homoserine + succinyl-CoA = O-succinyl-L-homoserine + CoA [RHEA:22008]
  Location: Cytoplasm
  Function: Transfers a succinyl group from succinyl-CoA to L-homoserine, forming succinyl-L-homoserine.
  Evidence for the pathway: by sequence model
